Causal activity model. Organism: Danio rerio.

1. activity of nr3c1 [PMID 32044718]
   is causally upstream of or within embryonic cranial skeleton morphogenesis [PMID 32044718]
2. activity of nr3c1 [PMID 32044718]
   is causally upstream of or within bone mineralization [PMID 32044718]
3. activity of nr3c1 [PMID 32044718]
   is causally upstream of or within chondrocyte proliferation [PMID 32044718]

Gene products: nr3c1

Model: Embryonic cranial skeleton morphogenesis enabled by nr3c1 Drer